EC 3.4.23.B25: thermopsin-like protease SSO1175 (BRENDA)
Class: Hydrolases > Acting on peptide bonds (peptidases) > Aspartic endopeptidases
Synonyms: SsMTP-1, SSO1175

Protein:
- SSO1175 (Q97YX7); Saccharolobus solfataricus, Saccharolobus solfataricus P2 [Gogliettino 2014]

Natural substrates and products:
- possible contribution in signal-transduction pathways; Saccharolobus solfataricus, Saccharolobus solfataricus P2, Saccharolobus solfataricus DSM 1617 [Gogliettino 2014]

Substrates and products:
- Hemoglobin + H2O -> ?; Saccharolobus solfataricus, Saccharolobus solfataricus P2, Saccharolobus solfataricus DSM 1617 [Gogliettino 2014]
- N-benzyloxycarbonyl-glycine 4-nitrophenyl ester -> ?; Saccharolobus solfataricus [Gogliettino 2014]
- oxidized insulin B chain + H2O -> ?; Saccharolobus solfataricus [Gogliettino 2014]

Inhibitors (-):
- serine, metallo and aspartic protease inhibitors do not affect the enzyme activity, designating SsMTP-1 as a new member of the pepstatin-insensitive aspartic protease family; Saccharolobus solfataricus [Gogliettino 2014]

Function:
- physiological function (possible contribution in signal-transduction pathways); Saccharolobus solfataricus [Gogliettino 2014]

Localisation:
- extracellular; Saccharolobus solfataricus [Gogliettino 2014]

Subunits:
- x * 65103, calculated from sequence; Saccharolobus solfataricus [Gogliettino 2014]
- x * 75000, SDS-PAGE; Saccharolobus solfataricus [Gogliettino 2014]

Molecular weight:
- 65103 Da (x * 65103, calculated from sequence); Saccharolobus solfataricus [Gogliettino 2014]
- 75000 Da (x * 75000, SDS-PAGE); Saccharolobus solfataricus [Gogliettino 2014]

pH optimum:
- 2; Saccharolobus solfataricus [Gogliettino 2014]

Temperature optimum:
- 70 °C; Saccharolobus solfataricus [Gogliettino 2014]

pI:
- 6.2 (calculated from sequence); Saccharolobus solfataricus [Gogliettino 2014]

Thermal stability:
- 50-90 °C (stable); Saccharolobus solfataricus [Gogliettino 2014]

Names used:
- SsMTP-1; Saccharolobus solfataricus [Gogliettino 2014]
- SSO1175 (locus name); Saccharolobus solfataricus [Gogliettino 2014]

References:
[Gogliettino 2014] Gogliettino, M.; Riccio, A.; Cocca, E.; Rossi, M.; Palmieri, G.; Balestrieri, M. A new pepstatin-insensitive thermopsin-like protease overproduced in peptide-rich cultures of Sulfolobus solfataricus (2014), Int. J. Mol. Sci., 15, 3204-3219.